EC 5.1.3.26: N-acetyl-alpha-D-glucosaminyl-diphospho-ditrans,octacis-undecaprenol 4-epimerase (BRENDA)
Reaction: N-acetyl-alpha-D-glucosaminyl-diphospho-ditrans,octacis-undecaprenol = N-acetyl-alpha-D-galactosaminyl-diphospho-ditrans,octacis-undecaprenol
Class: Isomerases > Racemases and epimerases > Acting on carbohydrates and derivatives
Synonyms: GlcNAc-P-P-Und 4-epimerase, GlcNAc-P-P-Und epimerase
BRENDA pathways: O-antigen biosynthesis
MetaCyc pathways: Escherichia coli serotype O:104 O antigen biosynthesis; Escherichia coli serotype O:107 O antigen biosynthesis; Escherichia coli serotype O:117 O antigen biosynthesis; Escherichia coli serotype O:127 O antigen biosynthesis; Escherichia coli serotype O:128 O antigen biosynthesis; Escherichia coli serotype O:157/Salmonella enterica serotype O:30 O antigen biosynthesis; Escherichia coli serotype O:169 O antigen biosynthesis; Escherichia coli serotype O:183/Shigella boydii serotype O:10 O antigen biosynthesis; Escherichia coli serotype O:21/Salmonella enterica serotype O:38 O antigen biosynthesis; Escherichia coli serotype O:51/Salmonella enterica serotype O:57 O antigen biosynthesis; Escherichia coli serotype O:55/Salmonella enterica serotype O:50 O antigen biosynthesis; Escherichia coli serotype O:71/Salmonella enterica serotype O:28ac O antigen biosynthesis; Escherichia coli serotype O:86 O antigen biosynthesis; Salmonella enterica serotype O:18 O antigen biosynthesis; Salmonella enterica serotype O:39 O antigen biosynthesis; Shigella boydii serotype 6 O antigen biosynthesis

Protein in Escherichia coli: studied in [Rush 2009]
Natural substrates and products in Escherichia coli: N-acetyl-alpha-D-glucosaminyl-diphospho-ditrans,octacis-undecaprenol <=> N-acetyl-alpha-D-galactosaminyl-diphospho-ditrans,octacis-undecaprenol (the enzyme is involved in biosynthesis of the repeating tetrasaccharide unit of the O-antigen produced by some Gram-negative bacteria) [Rush 2009]
Substrates and products in Escherichia coli: the enzyme does not function as a UDP-GlcNAc/UDPGalNAc epimerase [Rush 2009]; N-acetyl-alpha-D-glucosaminyl-diphospho-ditrans,octacis-undecaprenol <=> N-acetyl-alpha-D-galactosaminyl-diphospho-ditrans,octacis-undecaprenol [Rush 2009]
Localisation in Escherichia coli: membrane [Rush 2009]
Cloning in Escherichia coli: expression Escherichia coli strain 21546 [Rush 2009]
Names used in Escherichia coli: GlcNAc-P-P-Und 4-epimerase [Rush 2009]; GlcNAc-P-P-Und epimerase [Rush 2009]

Protein in Escherichia coli O157: studied in [Rush 2009]
Natural substrates and products in Escherichia coli O157: N-acetyl-alpha-D-glucosaminyl-diphospho-ditrans,octacis-undecaprenol <=> N-acetyl-alpha-D-galactosaminyl-diphospho-ditrans,octacis-undecaprenol (the enzyme is involved in biosynthesis of the repeating tetrasaccharide unit of the O-antigen produced by some Gram-negative bacteria) [Rush 2009]
Substrates and products in Escherichia coli O157: the enzyme does not function as a UDP-GlcNAc/UDPGalNAc epimerase [Rush 2009]; N-acetyl-alpha-D-glucosaminyl-diphospho-ditrans,octacis-undecaprenol <=> N-acetyl-alpha-D-galactosaminyl-diphospho-ditrans,octacis-undecaprenol [Rush 2009]

References:
[Rush 2009] Rush, J.S.; Alaimo, C.; Robbiani, R.; Wacker, M.; Waechter, C.J. A novel epimerase that converts GlcNAc-P-P-undecaprenol to GalNAc-P-P-undecaprenol in Escherichia coli O157 (2009), J. Biol. Chem., 285, 1671-1680.